3-deoxy-D-manno-octulosonate biosynthesis in Mesorhizobium japonicum (strain LMG 29417 / CECT 9101 / MAFF 303099) (Mesorhizobium loti (strain MAFF 303099))

Class: Carbohydrate biosynthesis

Sub-pathway: 3-deoxy-D-manno-octulosonate from D-ribulose 5-phosphate
Step 2 of 3: 2-dehydro-3-deoxyphosphooctonate aldolase, gene kdsA (mlr0374), UniProt Q98MZ6, EC 2.5.1.55
  D-arabinose 5-phosphate + phosphoenolpyruvate + H2O = 3-deoxy-alpha-D-manno-2-octulosonate-8-phosphate + phosphate [RHEA:14053]
  Location: Cytoplasm
